Curated chemical-gene interactions, Comparative Toxicogenomics Database
Organism: Penaeus vannamei

The compound results in decreased activity of protein:
- ACHE (PMID 16249032)

Compound: methamidophos (MeSH C014655)
